Type: synthetic organic

Targets:
aurora kinase A [AURKA] (inhibitor, inhibition; pIC50 4.3; human; PMID 30249354)
aurora kinase B [AURKB] (inhibitor, inhibition; pIC50 4.6; human; PMID 30249354)
glycogen synthase kinase 3 beta [GSK3B] (inhibitor, inhibition; pIC50 5.3; human; PMID 30249354)
Janus kinase 2 [JAK2] (inhibitor, inhibition; pIC50 5.0; human; PMID 30249354)
kinase insert domain receptor [KDR] (inhibitor, inhibition; pIC50 4.5; human; PMID 30249354)
LCK proto-oncogene, Src family tyrosine kinase [LCK] (inhibitor, inhibition; pIC50 5.4; human; PMID 30249354)
leucine rich repeat kinase 2 [LRRK2] (inhibitor, inhibition; pIC50 5.4; human; PMID 30249354)
spleen associated tyrosine kinase [SYK] (inhibitor, inhibition; pIC50 7.1; human; PMID 30249354)

Ligand: GSK2646264